Reaction: H2O + DED(EDANS)KPILFFRLGK(Dabcyl)E <-> Unknown (SABIO-RK)

Homo sapiens: enzyme (EC 3.4.23.34).
  H2O + DED(EDANS)KPILFFRLGK(Dabcyl)E => Unknown; recombinant; pH 4, 22 °C; kcat/Km(DED(EDANS)KPILFFRLGK(Dabcyl)E) 3.4e+06 M^-1 s^-1, concentration(DED(EDANS)KPILFFRLGK(Dabcyl)E) 1e-07 to 1e-05 M, kcat 3.4 s^-1, Km(DED(EDANS)KPILFFRLGK(Dabcyl)E) 1e-06 M, concentration(unknown compound) 1.4e-10 M